Organism: Homo sapiens

Complexes listed under this subunit:
1. [this subunit] x2 [PDB; PDB:2aew, PDB:5ohd, PDB:5oek]

Subunit: GHR